Caption: The SLN1 phosphorelay in S. cerevisiae. The flow of phosphoryl groups through the SLN1 pathway is shown schematically. Plasma membrane-associated Sln1 kinase is autophosphorylated on the H576 residue under normal growth conditions. Hyperactivation occurs under conditions causing weakening/remodeling of the cell wall (wall stress). Hyperosmolarity and other conditions causing reduced turgor lead to a reduction in Sln1 kinase activity and accumulation of Sln1 in the dephosphorylated form. The phosphoryl group on H576 (H) is transferred to D1144 (D) in the receiver domain of Sln1 and then to H64 of the phosphotransferase, Ypd1, and finally to D554 and D427 in the receiver domains of the cytoplasmic Ssk1 and nuclear Skn7 response regulators, respectively. The unphosphorylated form of Ssk1 interacts with and stimulates the activity of the Ssk2 and Ssk22 MAPKKKs of the HOG1 pathway, while the phosphorylated form of Ssk1 renders it inactive. Phosphorylation of Skn7 leads to activation of a subset of SKN7-dependent genes such as the mannosyltransferase gene, OCH1. However, not all SKN7-dependent genes require aspartyl phosphorylation. For example, SKN7-dependent activation of oxidative stress-responsive genes is independent of the SLN1 pathway.
Paper: Fungal Skn7 Stress Responses and Their Relationship to Virulence . Jan S. Fassler, et al. Eukaryot Cell. 2011 Feb;10(2):156-167. PMC3067409, F1
Pathway figure: The SLN1 phosphorelay in S
